RPA2: innate immunity interactions
Curated in InnateDB. Organism: Homo sapiens.

Phosphorylation of RPA2 by ATM (phosphorylation reaction; ATM as enzyme, RPA2 as enzyme target). in-gel kinase assay, PMID 10713094